Organism: Mus musculus
Source: MouseCyc (gene list; steps from MetaCyc)

Steps:
1. CO2 + NADPH <=> formate + NADP+ (EC 1.17.1.10)
2. a tetrahydrofolate + ATP + formate <=> an N10-formyltetrahydrofolate + ADP + phosphate (EC 6.3.4.3)
3. an N10-formyltetrahydrofolate + H+ <=> a 5,10-methenyltetrahydrofolate + H2O (EC 3.5.4.9)
4. a 5,10-methenyltetrahydrofolate + NADPH <=> a 5,10-methylenetetrahydrofolate + NADP+ (EC 1.5.1.5)
5. a 5,10-methylenetetrahydrofolate + 2 oxidized ferredoxin [iron-sulfur] cluster + 2 NADH <=> a 5-methyltetrahydrofolate + 2 NAD+ + 2 reduced ferredoxin [iron-sulfur] cluster (EC 1.5.1)
6. a 5,10-methylenetetrahydrofolate + NADH + H+ <=> a 5-methyltetrahydrofolate + NAD+ (EC 1.5.1.54)
   follows step 4
7. a 5,10-methylenetetrahydrofolate + 2 reduced ferredoxin [iron-sulfur] cluster + 2 H+ => a 5-methyltetrahydrofolate + 2 oxidized ferredoxin [iron-sulfur] cluster (EC 1.5.7.1)
   follows step 4
8. a [Co(I) corrinoid Fe-S protein] + a 5-methyltetrahydrofolate + H+ => a [methyl-Co(III) corrinoid Fe-S protein] + a tetrahydrofolate (EC 2.1.1.258)
   follows step 5, 6
9. CO2 + 2 reduced ferredoxin [iron-sulfur] cluster + 2 H+ <=> carbon monoxide + H2O + 2 oxidized ferredoxin [iron-sulfur] cluster (EC 1.2.7.4)
10. carbon monoxide + a [methyl-Co(III) corrinoid Fe-S protein] + coenzyme A => acetyl-CoA + a [Co(I) corrinoid Fe-S protein] + H+ (EC 2.3.1.169)
   follows step 8

Genes (5): Mthfd2, Mthfd1, Mthfd1l, Mthfd2l, Mthfr

This is the pathway reductive acetyl coenzyme A pathway

Identifier: CODH-PWY
Synonyms: Wood pathway; acetate synthesis; acetyl-CoA pathway; carbon monoxide dehydrogenase pathway; carbon fixation; CO2 fixation; Ljungdahl-Wood pathway; Wood-Ljungdahl pathway; reductive acetyl CoA pathway
Pathway class: Autotrophic CO2 Fixation
Part of: Methanobacterium thermoautotrophicum biosynthetic metabolism
Linked pathways: acetyl-CoA -> acetate and ATP formation from acetyl-CoA I
Expected taxonomic range: Archaea; Bacteria
Key reactions: carbon monoxide dehydrogenase (ferredoxin); NADP-dependent formate dehydrogenase
References: PMID 22800682, 6381490, 7747932, 2094291, 3096193, 25002540, 6840273

Summary (from the reference record of this pathway):
This pathway describes autotrophic production of acetyl-CoA from two CO2 molecules. The pathway has been documented in several types of organisms, including homoacetogenic bacteria and methanogenic archaea [PMID 6840273]. Homoacetogenic bacteria are strict anaerobes that can synthesize acetate from H2 and CO2 [PMID 7747932, 3096193].

Two key enzymes in this pathway activate CO2. One enzyme is NADP-dependent formate dehydrogenase, which reduces CO2 to formate, and the second is carbon monoxide dehydrogenase, which reduces CO2 to carbon monoxide.

The formate formed by NADP-dependent formate dehydrogenase is incorporated into tetrahydropteroyl mono-L-glutamate, and goes through a series of rearrangements resulting in the formation of a methyl group, in the form of N5-methyl-tetrahydropteroyl mono-L-glutamate. This methyl group then reacts with the CO formed by carbon monoxide dehydrogenase, producing acetyl-CoA, which is then used for carbohydrate synthesis in methanogens (see gluconeogenesis II (Methanobacterium thermoautotrophicum)) or converted to acetate in acetogenic bacteria (see Acetate Formation).

The pathway ends with the formation of acetate from acetyl-CoA via acetyl phosphate in an ATP-generating reaction (see acetate formation from acetyl-CoA I). Since all of the ATP that is formed by EC 2.7.2.1, acetate kinase is consumed by EC 6.3.4.3, formate—tetrahydrofolate ligase, growth with H2 and CO2 is only possible if the pathway is coupled to electron-transport phosphorylation. Of the redox reactions involved only the reduction of 5,10-methylenetetrahydropteroyl mono-L-glutamate to N5-methyl-tetrahydropteroyl mono-L-glutamate (E0' = -200 mV) [Wohlfarth91] with H2 (E0' = -414 mV) is exergonic enough to be coupled with energy conservation [PMID 2094291, 22800682].

In Clostridium formicaceticum the MetVF proteins interact with ferredoxin [PMID 6381490]. Cell extracts of Acetobacterium woodii show methylene-H4F reductase activity with NADH [Buchenau01], and the metFV genes that encode methylene-H4F reductase in that organism are clustered with rnfC2 gene, which encodes an NADH dehydrogenase. In Moorella thermoacetica the MetVF proteins form a complex with HdrCBA and MvhD proteins, suggesting some sort of electron bifurcation [PMID 25002540]. Thus, it seems that different acetogens, although all of them use the Wood-Ljungdahl pathway of CO2 reduction to acetic acid, have evolved different ways to directly or indirectly conserve the energy associated with methylene-H4F reduction [PMID 25002540].

This pathway operates in the opposite direction in sulfate reducing bacteria, where electrons originating from organic molecules are shuttled via acetyl-CoA to NADH, oxidizing acetyl-CoA to CO2 [Rabus06].
